LexA regulon
Ralstonia eutropha H16, RegPrecise 3

Biological process: SOS response
Effector: DNA damage
Regulator family: LexA
Regulator locus tag: H16_A2281
Regulog: LexA - Ralstonia
Regulator type: Transcription factor
Regulation mode: repressor
Size: 13 genes in 10 operons
Method: comparative genomics reconstruction; positions are relative to the first gene's start codon

Regulated operons:
Operon uvrD
  Site: CCCTGTATGGATATACAGTT at -68 (score 5.7)
  uvrD (H16_A0305): ATP-dependent DNA helicase II
Operon lexA
  Sites: TACTGTATAAAATCACAGCA at -121 (score 5.4); TACTGTTTAAACATACAGTG at -101 (score 6)
  lexA (H16_A2281): SOS-response repressor and protease LexA (EC 3.4.21.88)
Operon PF06733
  Site: TACTGTATATTCATACAGTT at -103 (score 6.3)
  PF06733 (H16_B1265): DinG family ATP-dependent helicase CPE1197
Operon BPSS1334
  Sites: TACTGTATATATTTACAGTA at -51 (score 6.4); ACCTGTATGGATGAACAGTA at -32 (score 5.3)
  BPSS1334 (H16_B0943): Conserved hypothetical protein
Operon imuA-imuB-dnaE2
  Site: TACTGTATAAATATACAGTT at -72 (score 6.3)
  imuA (H16_B1060): Predicted RecA/RadA recombinase
  imuB (H16_B1061): DNA polymerase-like protein PA0670
  dnaE2 (H16_B1062): macromolecule metabolism; macromolecule synthesis, modification; dna - replication, repair, restr./modif.
Operon recA-recX
  Site: TACTGTTTTTTTATACAGTA at -159 (score 6.1)
  recA (H16_A0544): Recombinase A
  recX (H16_A0545): Regulatory protein RecX
Operon uvrA
  Site: GACTGTATGGATGTACAGTG at -72 (score 5.7)
  uvrA (H16_B1571): Excinuclease ABC subunit A
Operon H16_B2553
  Site: GACTGTATATTCGTACAGTA at -51 (score 6)
  H16_B2553: Conserved hypothetical protein
Operon H16_A1352
  Site: TACTGTACATCCATACAGTA at 41 (score 5.9)
  H16_A1352: Conserved hypothetical protein
Operon PF04055
  Site: TACTGTATATATATACAGTG at -44 (score 6.5)
  PF04055 (H16_A0887): DNA repair photolyase
